Temefos (USAN/INN)
KEGG drug D06062

Properties:
  Formula: C16H20O6P2S3
  Exact mass: 465.9897
  Mol weight: 466.48

Efficacy:
  Ectoparasiticide (veterinary), Acetylcholinesterase inhibitor

Targets:
  acetylcholinesterase (AChE)

Pathways of the targets:
  Cholinergic synapse (ko04725)

Comment:
  Organophosphorous, Phosphorothioate
  Same as: C18809

Cross-references:
  CAS: 3383-96-8
  PubChem: 47207720
  ChEBI: 38954
  LigandBox: D06062
  J-GLOBAL: J4.517I
